MNXR118079: (+)-larreatricin hydroxylase

Reaction: a reduced two electron carrier + O2 + (+)-larreatricin = (+)-3'-hydroxylarreatricin + Acceptor + H2O
Not balanced or not checked.
Compounds:
- a reduced two electron carrier (MNXM36; metacycM:Donor-H2), H4*, charge 0, SMILES [H][*]([H])([H])[H]
- O2 (MNXM735438; chebi:15379), O2, charge 0, SMILES O=O
- (+)-larreatricin (MNXM97135; chebi:67153), C18H20O3, charge 0, SMILES C[C@@H]1[C@H](C)[C@H](C2=CC=C(O)C=C2)O[C@H]1C1=CC=C(O)C=C1
- (+)-3'-hydroxylarreatricin (MNXM741701; chebi:67154), C18H20O4, charge 0, SMILES C[C@@H]1[C@H](C)[C@H](C2=CC=C(O)C=C2)O[C@H]1C1=CC=C(O)C(O)=C1
- Acceptor (MNXM8975; keggC:C00028)
- H2O (WATER; mnx:WATER), H2O, charge 0, SMILES [H]O[H]
EC numbers: 1.14.99.47 ((+)-larreatricin hydroxylase)

The same reaction in each source database:
- MetaCyc RXN-13434: (+)-larreatricin + dioxygen + a reduced two electron carrier => (+)-3'-hydroxylarreatricin + an oxidized electron carrier + H2O
- ModelSEED rxn45261: O2 + Donor-H2 + (+)-Larreatricin = H2O + Acceptor + (+)-3'-hydroxylarreatricin
